An enzyme

The enzyme described above: Transferred to 3.4.23.25
EC 3.4.23.8
Class: Hydrolases > Acting on peptide bonds (peptidases) > Aspartic endopeptidases

## Comment
- Transferred entry: yeast proteinase A. Now EC 3.4.23.25, saccharopepsin

## History
- EC 3.4.23.8 created 1972, modified 1981, deleted 1978 [transferred to EC 3.4.23.6, deleted 1992]
